MNXR205394: reaction in the MetaNetX namespace

Reaction: (S)-carnitine + (11E)-octadecenoyl-CoA = CAR(18:1(11E)) + CoA
Mass and charge balanced.
Compounds:
- (S)-carnitine (MNXM1105736; chebi:11060), C7H15NO3, charge 0, SMILES C[N+](C)(C)C[C@@H](O)CC(=O)[O-]
- (11E)-octadecenoyl-CoA (MNXM145645; chebi:74296), C39H64N7O17P3S, charge -4, SMILES CCCCCC/C=C/CCCCCCCCCC(=O)SCCNC(=O)CCNC(=O)[C@H](O)C(C)(C)COP(=O)([O-])OP(=O)([O-])OC[C@H]1O[C@@H](N2C=NC3=C2N=CN=C3N)[C@H](O)[C@@H]1OP(=O)([O-])[O-]
- CAR(18:1(11E)) (MNXM1371268; chebi:165598), C25H47NO4, charge 0, SMILES CCCCCC/C=C/CCCCCCCCCC(=O)O[C@@H](CCC(=O)[O-])[N+](C)(C)C
- CoA (MNXM727276; chebi:57287), C21H32N7O16P3S, charge -4, SMILES CC(C)(COP(=O)([O-])OP(=O)([O-])OC[C@H]1O[C@@H](N2C=NC3=C2N=CN=C3N)[C@H](O)[C@@H]1OP(=O)([O-])[O-])[C@@H](O)C(=O)NCCC(=O)NCCS

The same reaction in each source database:
- VMH HMR_2660: Coenzyme A + Vaccenyl carnitine => L-Carnitine + vaccenyl coenzyme A
- VMH HMR_2662: Coenzyme A + Vaccenyl carnitine => L-Carnitine + vaccenyl coenzyme A
- VMH HMR_2824: Coenzyme A + Vaccenyl carnitine => L-Carnitine + vaccenyl coenzyme A
